# Pyranoside
KEGG compound C15594

[Reactions]
* Pyranoside + Acceptor <=> 3-Dehydropyranoside + Reduced acceptor (R07348, EC 1.1.99.29)

[Comment]
* Generic compound in reaction hierarchy

[Cross-references]
* PubChem: 17396586
* ChEBI: 75504
